Caption: The pathway of glycine and two pathways of serine synthesis. A. Glycine and serine synthesis as part of the photorespiration. B. A non-photorespiratory pathway of serine synthesis. Reactions denoted as numbers are catalyzed by following enzymes:(1) ribulose-1,5-bisphosphate carboxylase oxygenase, (2) phosphoglycolate phosphatase, (3) glyoxylate synthase, (4) alanine:glyoxylate aminotransferase / serine:glyoxylate aminotransferase, (5) glycine decarboxylase + serine hydroxymethyl-transferase, (6) hydroxypyruvate reductase, (7) glycerate kinase, (8) 3-phoshoglycerate dehydrogenase, (9) phosphoserine transaminase, (10) phosphoserine phosphatase. Abbreviations used: 3-PGA, 3-phosphoglycerate; RuBP, ribulose-1,5-bisphosphate.
Paper: Amino Acid Biosynthesis Pathways in Diatoms. Mariusz A. Bromke. Metabolites. 2013 Jun;3(2):294-311. PMC3901274, F1
Pathway figure: The pathway of glycine and two pathways of serine synthesis
